Kinetic measurements of one enzymatic reaction
Mesocricetus auratus: 3alpha-hydroxysteroid dehydrogenase (A-specific) (EC 1.1.1.213). Source: Demonstration of 3 alpha(17 beta)-hydroxysteroid dehydrogenase distinct from 3 alpha-hydroxysteroid dehydrogenase in hamster liver (PMID 2317205).
  - forward direction; tissue liver; rate law Michaelis-Menten; pH 7.5, 25 °C; Km(Glycolithocholate) 2.5e-06 M, kcat/Km(Glycolithocholate) 9.333e+04 M^-1 s^-1, concentration(NADP+) 0.0005 M, kcat 0.2333 s^-1, concentration(Glycolithocholate) 3e-07 to 3.8e-06 M
Mus musculus: 3alpha-hydroxysteroid dehydrogenase (B-specific) (EC 1.1.1.50). Source: Purification and characterization of NADP+-dependent 3 alpha-hydroxysteroid dehydrogenase from mouse liver cytosol (PMID 3170514).
  - forward direction; tissue liver; rate law Michaelis-Menten; pH 9.5, 25 °C; Vmax/Km(Glycolithocholate) 5.767 katal M^-1 g^-1, Vmax 3e-05 mol s^-1 g^-1, concentration(NADP+) 0.00025 M, Km(Glycolithocholate) 5.2e-06 M

Reaction: NADP+ + Glycolithocholate <-> H+ + NADPH + 3-Oxo-5beta-glycocholanate (SABIO-RK)